Serine biosynthesis
KEGG network element N01608, Homo sapiens
Type: Reference

Definition:
3-PGA -- PHGDH >> PSAT1 >> PSPH -> Ser

Steps:
(1) 3-PGA (3-Phospho-D-glycerate) is converted or moved to Ser (L-Serine) by PHGDH, then PSAT1, then PSPH.

Metabolites:
* 3-Phospho-D-glycerate (C00197)
* L-Serine (C00065)

Genes:
* PHGDH; phosphoglycerate dehydrogenase (GeneID 26227)
* PSAT1; phosphoserine aminotransferase 1 (GeneID 29968)
* PSPH; phosphoserine phosphatase (GeneID 5723)

Network maps:
* Glycine, serine and arginine metabolism (nt06033)

Pathways:
* Glycine, serine and threonine metabolism (hsa00260)

References:
* Tabatabaie L et al. L-serine synthesis in the central nervous system: a review on serine deficiency disorders. Mol Genet Metab 99:256-62 (2010) doi:10.1016/j.ymgme.2009.10.012
